Organism: Wolbachia pipientis wMel

Sub-pathway: dimethylallyl diphosphate from (2E)-4-hydroxy-3-methylbutenyl diphosphate
Step 1 of 1: 4-hydroxy-3-methylbut-2-enyl diphosphate reductase, gene ispH (WD_1274), UniProt Q73FQ1, EC 1.17.7.4
  isopentenyl diphosphate + 2 oxidized [2Fe-2S]-[ferredoxin] + H2O = (2E)-4-hydroxy-3-methylbut-2-enyl diphosphate + 2 reduced [2Fe-2S]-[ferredoxin] + 2 H(+) [RHEA:24488]
  dimethylallyl diphosphate + 2 oxidized [2Fe-2S]-[ferredoxin] + H2O = (2E)-4-hydroxy-3-methylbut-2-enyl diphosphate + 2 reduced [2Fe-2S]-[ferredoxin] + 2 H(+) [RHEA:24825]
  Cofactors: [4Fe-4S] cluster
  Function: Catalyzes the conversion of 1-hydroxy-2-methyl-2-(E)-butenyl 4-diphosphate (HMBPP) into a mixture of isopentenyl diphosphate (IPP) and dimethylallyl diphosphate (DMAPP). Acts in the terminal step of the DOXP/MEP pathway for isoprenoid precursor biosynthesis.
  Evidence for the pathway: by sequence model

Pathway: dimethylallyl diphosphate biosynthesis (isoprenoid biosynthesis) in Wolbachia pipientis wMel.
